Kim2021 - Development of a Genome-Scale Metabolic Model and Phenome Analysis of the Probiotic Escherichia coli Strain Nissle 1917 (BioModels BIOMD0000001062): Terpenoid backbone biosynthesis
Organism: Escherichia coli
10 reactions and 10 genes.
The model assigns no subsystems; reactions are grouped by the KEGG pathway of their KEGG reaction, so a group may be only a fragment of its pathway.

reaction | equation | compartment | EC | gene rule | PMID
1-deoxy-D-xylulose 5-phosphate synthase | Glyceraldehyde 3-phosphate + H+ + Pyruvate => 1-deoxy-D-xylulose 5-phosphate + CO2 | cytosol | 2.2.1.7 | dxs | -
1-deoxy-D-xylulose reductoisomerase | 1-deoxy-D-xylulose 5-phosphate + H+ + NADPH => 2-C-methyl-D-erythritol 4-phosphate + NADP+ | cytosol | 1.1.1.267 | - | -
2-C-methyl-D-erythritol 4-phosphate cytidylyltransferase | 2-C-methyl-D-erythritol 4-phosphate + CTP + H+ => 4-(cytidine 5'-diphospho)-2-C-methyl-D-erythritol + Diphosphate | cytosol | 2.7.7.60 | ispD | -
4-(cytidine 5'-diphospho)-2-C-methyl-D-erythritol kinase | 4-(cytidine 5'-diphospho)-2-C-methyl-D-erythritol + ATP => 2-phospho-4-(cytidine 5'-diphospho)-2-C-methyl-D-erythritol + ADP + H+ | cytosol | 2.7.1.148 | ispE | -
2-C-methyl-D-erythritol 2,4-cyclodiphosphate synthase | 2-phospho-4-(cytidine 5'-diphospho)-2-C-methyl-D-erythritol => 2-C-methyl-D-erythritol 2,4-cyclodiphosphate + CMP | cytosol | 4.6.1.12 | ispF | -
Acetyl-CoA C-acetyltransferase | 2 Acetyl-CoA <=> Acetoacetyl-CoA + CoA | cytosol | 2.3.1.9 | atoB or fadI or fadA | -
Isopentenyl-diphosphate D-isomerase | Isopentenyl diphosphate <=> Dimethylallyl diphosphate | cytosol | 5.3.3.2 | idi | -
Dimethylallyltranstransferase | Dimethylallyl diphosphate + Isopentenyl diphosphate => Geranyl diphosphate + Diphosphate | cytosol | 2.5.1.1 | ispA | -
Geranyltranstransferase | Geranyl diphosphate + Isopentenyl diphosphate => Farnesyl diphosphate + Diphosphate | cytosol | 2.5.1.10 | ispA | -
Octaprenyl pyrophosphate synthase | Farnesyl diphosphate + 5 Isopentenyl diphosphate => All-trans-Octaprenyl diphosphate + 5 Diphosphate | cytosol | 2.5.1.90 | ispB | -

Genes: ispA, dxs, ispE, ispF, ispB, ispD, atoB, fadI, fadA, idi